Organism: Homo sapiens
EC: 3.1.1.8
Copies in the complex: 4

## Function
Esterase with broad substrate specificity. Contributes to the inactivation of the neurotransmitter acetylcholine. Can degrade neurotoxic organophosphate esters.

## Reactions catalysed
Irinotecan + Water => SN-38 + Carboxylate
Heroin + Water => Morphine + Acetic acid

Enzyme or complex: Cholinesterase (BCHE, UniProt P06276)